Organism: not recorded
EC: 2.6.1.52

Reactions catalysed:
Phosphohydroxypyruvic acid + L-Glutamic acid <=> Phosphoserine + Oxoglutaric acid

Enzyme or complex: Phosphoserine aminotransferase (PSAT1, UniProt F1MNK2)